Reaction: L-ornithine ammonia-lyase (cyclizing; L-proline-forming)
KEGG reaction R00671

Equation
L-Ornithine <=> L-Proline + Ammonia

Compounds
- Ammonia (C00014, NH3)
- L-Ornithine (C00077, C5H12N2O2)
- L-Proline (C00148, C5H9NO2)

Substrate-product pairs
- L-Ornithine / L-Proline (RC00354)

Pathways
- Arginine and proline metabolism (map00330)
- Metabolic pathways (map01100)
- Biosynthesis of secondary metabolites (map01110)
- Biosynthesis of amino acids (map01230)

Enzymes
- ornithine cyclodeaminase (EC 4.3.1.12)

Orthologs
- ornithine cyclodeaminase (ocd, K01750)
- arginine dihydrolase / ornithine cyclodeaminase (argZ, K27542)

Cross-references
- RHEA: 24371
